Strand-asynchronous mitochondrial DNA replication

Organism: Homo sapiens
Source: Reactome R-HSA-9913635; GO: mitochondrial DNA replication (GO:0006264)

Part of: DNA Replication

The human mitochondrial genome is a circular double-stranded DNA of 16569 bp that encodes 2 rRNAs, 22 tRNAs, and 13 proteins. Based on density in a denaturing cesium chloride gradient, a heavy (H) strand and a light (L) strand are distinguishable. Two basic mechanisms of mitochondrial DNA replication have been proposed: (1) strand-asynchronous DNA replication (also called strand-displacement DNA replication), in which initiation of H strand synthesis significantly precedes initiation of L strand synthesis and each initiation is primed at a specific origin, and (2) strand-synchronous DNA replication, also called strand-coupled DNA replication, in which initiations of H strand synthesis and L strand synthesis occur concurrently and are primed by short RNA primers distributed through the genome (Yang et al. 2002, reviewed in Falkenberg 2018, Yasukawa and Kang 2018, Shokolenko and Alexeyev 2022, Falkenberg et al. 2024). Both types of synthesis may occur in mitochondria and the choice of synthesis type may depend on the abundance of the DNA helicase TWINKLE (TWNK, PEO1) and RNA transcripts (Cluett et al. 2018). The strand-asynchronous model has existed longer and has been more completely characterized (Uhler and Falkenberg 2021, Kosar et al. 2021). There is also some question of the evidence supporting the existence of RNA primers throughout the genome (Brown et al. 2005).
In the strand-asynchronous mechanism, the H strand is polymerized first from an origin of replication (OriH) located near the L strand promoter (LSP), which initiates transcription of the L strand as a template and a RNA corresponding to the sequence of the H strand as a product (Kang et al. 1997, Agaronyan et al. 2015, reviewed in Kasiviswanathan et al. 2012). The transcription elongation factor TEFM acts as a switch between transcription of the entire L strand and synthesis of a short primer for DNA replication (Agaronyan et al. 2015). The mitochondrial RNA polymerase POLRMT at LSP initiates synthesis of the H strand by polymerizing a short RNA of about 120 nucleotides that extends from the LSP to conserved sequence block 2 (CSB2) (Chang and Clayton 1985, Pham et al. 2006). The 3' end of the RNA is located in a G-quadruplex secondary structure that renders the 3' hydroxyl inaccessible for priming DNA synthesis and that creates a persistent R loop (Xu and Clayton 1996, Wanrooij et al. 2010, Wanrooij et al. 2012). RNASEH1 cleaves the RNA in the RNA-DNA duplex and creates accessible 3' hydroxyl groups (Posse et al. 2019, Misic et al. 2022).
The DNA helicase TWINKLE (TWNK, PEO1) and the mitochondrial DNA polymerase POLgamma, a complex comprising one subunit of POLG and two subunits of POLG2 (POLG:POLG2), bind the OriH region (Jemt et al. 2011, Jemt et al. 2015, Korhonen et al. 2004). TWNK binds as an open hexameric ring that closes around the DNA and hydrolyzes ATP to dissociate double-stranded DNA (Jemt et al. 2011, Jemt et al. 2015, Kaur et al. 2020, Kaur et al. 2021, reviewed in Peter and Falkenberg 2020) ahead of POLgamma, which uses the 3' hydroxyl groups of the RNA at OriH to begin polymerizing the nascent H strand (Johnson et al. 2000, Korhonen et al. 2004, Wanrooij et al. 2008, Plaza-G A et al. 2023). As polymerization proceeds, the parental H strand is displaced and bound by single strand binding protein 1 (SSBP1) (Miralles Fusté et al. 2014, Kaur et al. 2018, Plaza-G A et al. 2023). There is also evidence of long RNAs binding the displaced H strand (the "bootlace" model, Reyes et al. 2013).
Synthesis of the H strand continues until POLgamma passes the origin of L strand replication (OriL) about two thirds of the way around the 16569 bp genome. OriL becomes single-stranded and assumes a secondary loop structure that binds POLRMT, which synthesizes a short RNA that acts as a primer for DNA synthesis (Wanrooij et al. 2008, Fusté et al. 2010, Sarfallah et al. 2021). Significantly, OriL is required for mitochondrial maintenance in mice, evidence that the strand-asynchronous replication mechanism is essential (Wanrooij et al. 2012).
As POLgamma nears completion of the H and L strands, it migrates around the circular genome and reaches the 5' ends of the RNA primers. RNASEH1 cleaves all but two ribonucleotides from the primers in the nascent H and L strands (Ruhanen et al. 2011, Al-Behadili et al. 2018, reviewed in Uhler and Falkenberg 2015). Subsequent processing of the H and L strands differs slightly. A flap structure appears to be created by displacement at the 5' end of the H strand and the flap is removed by MGME1 (Uhler et al. 2016). A similar flap structure at the 5' end of the L strand is removed by another nuclease (Al-Behadili et al. 2018) that, based on in vitro evidence, may be EXOG (Wu et al. 2019, Karlowicz et al. 2022).
The remaining gaps in the H and L strands are ligated by the mitochondrial isoform of ligase III (LIG3-1) (Ruhanen et al. 2011). The resulting two double stranded mitochondrial genomes remain catenated by single strands which are resolved by topoisomerase 3A (TOP3A) (Nicholls et al. 2018).
PMID: 8670814, 21840902, 20129056, 9182553, 16230534, 36381197, 15167897, 26303841, 30239839, 21878356, 18685103, 12437923, 22965135, 36744436, 27220468, 25474639, 30256971, 38594940, 23090476, 34423452, 10677218, 30949702, 34500456, 22207204, 32213598, 30102370, 23595151, 29931097, 20798345, 16790426, 35947649, 35819194, 34604445, 33230761, 29290614, 32283748, 30605451, 29880722, 25635099, 2982153, 26253742

Steps in order:

1. POLRMT polymerizes R-loop RNA
POLRMT, the mitochondrial RNA polymerase, initiates transcription at the light strand promoter (LSP) and polymerizes an RNA of about 120 nucleotides, terminating in the G-rich region of conserved sequence block 2 (CSB2) (Xu and Clayton 1996, Kang et al. 1997, Pham et al. 2006, Wanrooij et al. 2010, also observed in mice in Chang et al. 1985, Kühl et al. 2016). The RNA forms a stable quadruplex structure that creates an R-loop (Xu and Clayton 1996, Wanrooij et al. 2012, and inferred from budding yeast in Xu and Clayton 1995). The transcription elongation factor TEFM increases processivity of POLRMT and switches transcription from primer generation to full-length transcription of the mitochondrial genome, thereby regulating the relative amounts of replication and gene expression (Agaronyan et al. 2015). The transcription factor TFB2M may also be required for primer synthesis, as knockout of TFB2M causes complete loss of mitochondrial DNA (Inatomi et al. 2022).
Inputs: ATP + UTP + GTP + POLRMT:mitochondrial genome + CTP
Outputs: POLRMT + R-loop RNA:mitochondrial genome + PPi
Compartment: mitochondrial matrix
Catalysed by: POLRMT:mitochondrial genome, DNA-directed RNA polymerase activity (active unit: POLRMT) (EC 2.7.7.6)
Where:
  POLRMT:mitochondrial genome = complex of 2 POLRMT, Mitochondrial genome (Unknown) (DNA)
  R-loop RNA:mitochondrial genome = complex of Mitochondrial genome (Unknown) (DNA), mitochondrial R-loop RNA
PMID: 16790426, 2411543, 7528331, 8670814, 9182553, 34744028, 25635099, 22965135, 20798345, 27532055
Followed by: step 2

2. RNASEH1 cleaves R-loop RNA to yield RNA primer for H strand polymerization
The mitochondrial RNA polymerase POLRMT synthesizes an RNA of about 120 nucleotides (Chang and Clayton 1985, Pham et al. 2006, Wanrooij et al. 2012, Kühl et al. 2016, Posse et al. 2019) whose 3' end is located in an R-loop G-quadruplex and is not accessible for initiation of DNA synthesis (Wanrooij et al. 2012), The 120 nucleotide RNA is cleaved by RNASEH1 (Posse et al. 2019, inferred from knockout mice in Cerritelli et al. 2003, Misic et al. 2022) to generate the accessible 3' hydroxyl groups that are used to initiate DNA polymerization (Kang et al. 1997). In humans and mice, RNASEH1 is required for initiation and termination of mitochondrial DNA replication (Cerritelli et al. 2003, Misic et al. 2022). Specific mutations in RNASE1 cause chronic progressive external ophthalmoplegia (CPEO) (Reyes et al. 2015). SSBP1 is required for formation of RNA primers at OriH and OriL (inferred from mouse homologs in Jiang et al. 2021).
Inputs: R-loop RNA:mitochondrial genome
Outputs: H strand RNA primer:Mitochondrial genome
Compartment: mitochondrial matrix
Catalysed by: RNASEH1:Mg2+, RNA-DNA hybrid ribonuclease activity (EC 3.1.26.4)
Where:
  H strand RNA primer:Mitochondrial genome = complex of Mitochondrial genome (Unknown) (DNA), Heavy strand RNA primer
  RNASEH1:Mg2+ = complex of RNASEH1, Mg2+
PMID: 34215584, 35947649, 16790426, 12667461, 26094573, 9182553, 30605451, 2982153, 22965135, 27532055
Followed by: step 3

3. POLG:POLG2 and TWNK (PEO1) bind mitochondrial DNA:RNA primer to form H strand replisome
The DNA helicase TWINKLE (TWNK, PEO1) and the DNA polymerase POLgamma (POLG:POLG2) bind OriH located near the 5' end of the D loop region of mitochondrial DNA (Garrido et al. 2003, Jemt et al. 2011, Jemt et al. 2015) to form a minimal mitochondrial replisome for replication of the H strand (Korhonen et al. 2004). TWNK loads onto DNA as an open ringed hexamer (Kaur et al. 2020, Kaur et al. 2021). TWNK is required for mitochondrial DNA replication, indicating that it is the sole replicative helicase in mitochondria (Milenkovic et al. 2013).
Inputs: POLG:POLG2 + H strand RNA primer:Mitochondrial genome + TWNK hexamer
Outputs: Mitochondrial H strand replisome
Compartment: mitochondrial matrix
Where:
  POLG:POLG2 = complex of 2 POLG2(?-485), POLG:Mg2+
  POLG:Mg2+ = complex of POLG(1-1239), Mg2+
  TWNK hexamer = complex of 6 TWNK
  Mitochondrial H strand replisome = complex of POLG:POLG2, H strand RNA primer:Mitochondrial genome, TWNK hexamer
PMID: 34215584, 23393161, 15167897, 21840902, 12686611, 34604445, 32213598, 26253742
Followed by: step 4

4. TWNK (PEO1) unwinds double-stranded mitochondrial DNA at the replication fork
TWINKLE (TWNK, PEO1) binds DNA as a hexamer encircling the replication origin and employs energy from ATP hydrolysis to unwind double stranded DNA in advance of the mitochondrial DNA polymerase POLgamma (POLG:POLG2) (Korhonen et al. 2004, Jemt et al. 2011, Sen et al. 2012, Khan et al. 2016, Kaur et al. 2020, Kaur et al. 2021). The N-terminal region of TWNK binds DNA and stabilizes oligomerization while the C-terminal region contains ATPase activity and helicase activity (Johnson et al. 2023). TWNK is required for replication of circular DNA models in vitro (Korhonen et al. 2004, Wanrooij et al. 2008) and observation of Twnk knockout cells from mice indicate that TWNK is essential for nascent synthesis of the H strand in the D-loop at H strand origin of replication (OriH) in vivo (Milenkovic et al. 2013).
Inputs: ATP + Mitochondrial H strand replisome
Outputs: Mitochondrial H strand replisome with unwound replication fork + Pi + ADP
Compartment: mitochondrial matrix
Catalysed by: Mitochondrial H strand replisome, 5'-3' DNA helicase activity (active unit: TWNK hexamer) (EC 5.6.2.3)
Where:
  Mitochondrial H strand replisome with unwound replication fork = complex of POLG:POLG2, TWNK hexamer, H strand RNA primer:Mitochondrial genome with unwound replication fork
  H strand RNA primer:Mitochondrial genome with unwound replication fork = complex of Mitochondrial genome (Unknown) (DNA), Heavy strand RNA primer
PMID: 23393161, 22383523, 27226550, 15167897, 21840902, 36528058, 34604445, 18685103, 32213598
Followed by: step 5

5. POLG in the replisome polymerizes the H strand
The POLG subunit of mitochondrial DNA polymerase gamma (POLgamma, POLG:POLG2) within the H strand replisome complex polymerizes deoxynucleotide triphosphates to yield a nascent H strand (Johnson et al. 2000, Korhonen et al. 2004, Wanrooij et al. 2008, Plaza-G A. et al. 2023, Wojtaszek et al. 2023). Two subunits of POLG2 bind each POLG subunit and act to increase the DNA binding, replication rate, and processivity of POLG (Lim et al. 1999, Johnson et al. 2000, Fan et al. 2006, Lee et al. 2009, Wojtaszek et al. 2023). The POLG:POLG2 complex (POLgamma) has strand displacement activity that is greatly enhanced by SSBP1 binding the displaced strand (Plaza-G.A. et al. 2023). The H strand replisome contains the DNA helicase TWNK (PEO1), which unwinds DNA in advance of POLgamma.
Inputs: Mitochondrial H strand replisome with unwound replication fork + TTP + dGTP + dCTP + dATP
Outputs: PPi + Mitochondrial H strand replisome:H strand RNA primer:nascent H strand DNA
Compartment: mitochondrial matrix
Catalysed by: Mitochondrial H strand replisome with unwound replication fork, DNA-directed DNA polymerase activity (active unit: POLG(1-1239)) (EC 2.7.7.7)
Where:
  TTP = dTTP(4-)
  Mitochondrial H strand replisome:H strand RNA primer:nascent H strand DNA = complex of POLG:POLG2, Mitochondrial genome (Unknown) (DNA), H strand RNA primer:nascent H strand DNA, TWNK hexamer
  H strand RNA primer:nascent H strand DNA = complex of Heavy strand RNA primer, nascent H strand DNA
PMID: 37592734, 15167897, 10608893, 10677218, 16574152, 18685103, 19837034, 36744436
Followed by: step 6

6. SSBP1 binds the displaced parental H strand
As POLG:POLG2 in the replisome polymerizes the nascent H strand, the parental H strand is displaced and bound by tetramers of single strand binding protein 1 (SSBP1) (Oliveira et al. 2010, Miralles Fusté et al. 2014, Qian and Johnson 2017, Kaur et al. 2018, Plaza-G A et al. 2023). The presence of SSBP1 on the parental H strand limits initiation of L strand replication to the OriL site (Miralles Fusté et al. 2014) and enhances the strand displacement activity of POLG:POLG2 (Bermek and Ciesielski 2021, Plaza-G A et al. 2023). SSBP1 also enhances helicase activity of TWNK (PEO1) in the replisome through an incompletely characterized mechanism (Oliveira and Kaguni 2010, Bermek and Ciesielski 2021, Rodrigues and Oliveira 2021, Kaur et al. 2021).
Inputs: SSBP1 tetramer + Mitochondrial H strand replisome:H strand RNA primer:nascent H strand DNA
Outputs: SSBP1:Mitochondrial H strand replisome:H strand RNA primer:nascent H strand
Compartment: mitochondrial matrix
Where:
  SSBP1 tetramer = complex of 4 SSBP1
  SSBP1:Mitochondrial H strand replisome:H strand RNA primer:nascent H strand = complex of POLG:POLG2, H strand RNA primer:nascent H strand DNA, Mitochondrial genome (Unknown) (DNA), SSBP1 tetramer, TWNK hexamer
PMID: 25474639, 30256971, 28615444, 21953457, 21060847, 33847964, 34604445, 36744436
Followed by: step 7

7. POLRMT and POLG bind the mitochondrial L strand replication origin (OriL)
After replication of the H strand proceeds past OriL of the mitochondrial chromosome, OriL becomes single stranded and a stem-loop structure in OriL adopts a configuration that initiates transcription by POLRMT to create the RNA primer that initiates replication of the L strand by POLG:POLG2 (Fusté et al. 2010, Sarfallah et al. 2021, inferred from mice in vivo in Wanrooij et al. 2012). Prior to initiation, POLRMT, POLG:POLG2, and OriL form a ternary complex (Sarfallah et al. 2021).
Inputs: POLRMT + POLG:POLG2 + SSBP1:Mitochondrial H strand replisome:H strand RNA primer:nascent H strand
Outputs: POLRMT:POLG:PEO1:OriL:Mitochondrial H strand replisome:H strand RNA primer:nascent H strand DNA
Compartment: mitochondrial matrix
Where:
  POLRMT:POLG:PEO1:OriL:Mitochondrial H strand replisome:H strand RNA primer:nascent H strand DNA = complex of POLRMT, 2 POLG:POLG2, Mitochondrial genome (Unknown) (DNA), H strand RNA primer:nascent H strand DNA, SSBP1 tetramer, TWNK hexamer
PMID: 23090476, 34423452, 20129056
Followed by: step 8

8. POLRMT polymerizes RNA primer for mitochondrial L strand replication
POLRMT initiates transcription at a stem-loop structure in OriL and polymerizes a primer RNA of approximately 25 nt (Wanrooij et al. 2008, Fusté et al. 2010, Sarfallah et al. 2021, inferred in vivo from mice in Wanrooij et al. 2008). The transcription factor TFAM is not required for transcription initiation at OriL (Fusté et al. 2010). Slippage of the transcript at 6 deoxythymidine residues results in an extra 2 adenosine residues being incorporated in the RNA primer and this slippage is required for stability of the initiation complex (Sarfallah et al. 2021)
Inputs: ATP + UTP + POLRMT:POLG:PEO1:OriL:Mitochondrial H strand replisome:H strand RNA primer:nascent H strand DNA + GTP + CTP
Outputs: POLRMT + L strand primer:Mitochondrial L strand replisome:Mitochondrial H strand replisome:H strand RNA primer:nascent H strand DNA + PPi
Compartment: mitochondrial matrix
Catalysed by: POLRMT:POLG:PEO1:OriL:Mitochondrial H strand replisome:H strand RNA primer:nascent H strand DNA, DNA-directed RNA polymerase activity (active unit: POLRMT) (EC 2.7.7.6)
Where:
  L strand primer:Mitochondrial L strand replisome:Mitochondrial H strand replisome:H strand RNA primer:nascent H strand DNA = complex of Light strand RNA primer, POLG(1-1239), POLG:POLG2, H strand RNA primer:nascent H strand DNA, Mitochondrial genome (Unknown) (DNA), SSBP1 tetramer, 2 TWNK hexamer
PMID: 34423452, 20129056, 18685103
Followed by: step 9

9. POLG in the replisome polymerizes the L strand
POLG:POLG2 (POLgamma) initiates polymerization of L strand DNA at the 3' hydroxyl group of an RNA primer produced by POLRMT (Wanrooij et al. 2008). Cleavage of the RNA primer by RNASEH1 is evidently not required (Wanrooij et al. 2008), unlike the case of the RNA primer for synthesis of the H strand. The template strand, the parental H strand, is already single-stranded and bound to tetramers of SSBP1, therefore the DNA helicase TWNK (PEO1) is not believed to be required for synthesis of the L strand.
Inputs: TTP + L strand primer:Mitochondrial L strand replisome:Mitochondrial H strand replisome:H strand RNA primer:nascent H strand DNA + dGTP + dCTP + dATP
Outputs: L strand RNA primer:nascent L strand DNA:Mitochondrial L strand replisome:Mitochondrial H strand replisome:H strand RNA primer:nascent H strand DNA + PPi
Compartment: mitochondrial matrix
Catalysed by: L strand primer:Mitochondrial L strand replisome:Mitochondrial H strand replisome:H strand RNA primer:nascent H strand DNA, DNA-directed DNA polymerase activity (active unit: POLG(1-1239)) (EC 2.7.7.7)
Where:
  L strand RNA primer:nascent L strand DNA:Mitochondrial L strand replisome:Mitochondrial H strand replisome:H strand RNA primer:nascent H strand DNA = complex of L strand RNA primer:nascent L strand DNA, 2 POLG:POLG2, Mitochondrial genome (Unknown) (DNA), H strand RNA primer:nascent H strand DNA, SSBP1 tetramer, 2 TWNK hexamer
  L strand RNA primer:nascent L strand DNA = complex of Light strand RNA primer, nascent L strand DNA
PMID: 34423452, 16574152, 18685103
Followed by: step 10

10. RNASEH1 cleaves RNA primer from nascent H strand, leaving RNA dinucleotides
RNASEH1, an RNA endonuclease specific for the RNA component of RNA-DNA heteroduplexes (Wu et al. 1999), cleaves most of the RNA primer from the 5' end of the newly synthesized H strand (Ruhanen et al. 2011), leaving about 2 ribonucleotides (Lima et al. 2007). RNASEH1 is able to cleave RNA in RNA-DNA heteroduplexes when the RNA is not part of a flap structure (Karlowicz et al. 2022). Absence of RNASEH1 in mouse fibroblasts causes retention of RNA primers in the OriH region of the replicated H strand and in the OriL region of the replicated L strand (Holmes et al. 2015), confirming the participation of RNASEH1 in primer removal. Specific mutations in RNASEH1 in humans cause impaired mitochondrial DNA replication with evidence of retained primer RNA at OriH (Reyes et al. 2015).
Inputs: L strand RNA primer:nascent L strand DNA:Mitochondrial L strand replisome:Mitochondrial H strand replisome:H strand RNA primer:nascent H strand DNA
Outputs: RNA dinucleotide:nascent H strand:mitochondrial genome:L strand RNA primer:nascent L strand + Heavy strand RNA primer
Compartment: mitochondrial matrix
Catalysed by: RNASEH1:Mg2+, RNA-DNA hybrid ribonuclease activity (EC 3.1.26.4)
Where:
  RNA dinucleotide:nascent H strand:mitochondrial genome:L strand RNA primer:nascent L strand = complex of L strand RNA primer:nascent L strand DNA, Mitochondrial genome (Unknown) (DNA), RNA dinucleotide:nascent H strand
  RNA dinucleotide:nascent H strand = complex of nascent H strand DNA, RNA dinucleotide
PMID: 35819194, 26094573, 26162680, 17028158, 21878356, 10497183
Followed by: step 13, step 11, step 12

11. RNASEH1 cleaves RNA primer from nascent L strand, leaving RNA dinucleotides
RNASEH1 cleaves the RNA primer from the 5' end of the nascent L strand (Al-Behadili et al. 2018, also inferred from knockout of Rnaseh1 in mice in Misic et al. 2022), leaving 1-3 ribonucleotides remaining at the 5' end (Lima et al. 2007, Al-Behadili et al. 2018). Absence of RNASEH1 in mouse fibroblasts causes retention of RNA primers in the OriH region of the replicated H strand and in the OriL region of the replicated L strand (Holmes et al. 2015)
Inputs: RNA dinucleotide:nascent H strand:mitochondrial genome:L strand RNA primer:nascent L strand
Outputs: Light strand RNA primer + RNA dinucleotide:nascent L strand:mitochondrial genome:RNA dinucleotide:nascent H strand DNA
Compartment: mitochondrial matrix
Catalysed by: RNASEH1:Mg2+, RNA-DNA hybrid ribonuclease activity (EC 3.1.26.4)
Where:
  RNA dinucleotide:nascent L strand:mitochondrial genome:RNA dinucleotide:nascent H strand DNA = complex of Mitochondrial genome (Unknown) (DNA), RNA dinucleotide:nascent L strand, RNA dinucleotide:nascent H strand
  RNA dinucleotide:nascent L strand = complex of nascent L strand DNA, RNA dinucleotide
PMID: 35947649, 26162680, 17028158, 30102370
Followed by: step 13, step 12

12. EXOG cleaves RNA dinucleotide from nascent mitochondrial DNA
The RNA primers that initiate the synthesis of mitochondrial DNA are removed by RNASEH1, which cleaves and removes all but two ribonucleotides, and a second nuclease, which removes the remaining two ribonucleotides (Al-Behadili et al. 2018). Neither the MGME1 nor DNA2 nucleases catalyze the removal of the diribonucleotide (Al-Behadili et al. 2018). In vitro, the mitochondrial nuclease EXOG cleaves the diribonucleotide from DNA 5′ end and provides ligatable DNA ends for LIG3 (Cymerman et al. 2008, Wu et al. 2019, Karlowicz et al. 2022). EXOG interacts with RNASEH1 both in vitro and in cellulo (Karlowicz et al. 2022). Depletion of EXOG by RNAi in human cells causes accumulation of single-strand breaks (Tann et al. 2011), however, loss of EXOG in rat cardiomyocytes was not observed to cause loss of mitochondrial DNA integrity (Tigchelaar et al. 2015).
Inputs: RNA dinucleotide:nascent L strand:mitochondrial genome:RNA dinucleotide:nascent H strand DNA
Outputs: nascent L strand:mitochondrial genome:nascent H strand
Compartment: mitochondrial matrix
Catalysed by: EXOG dimer, 5'-3' RNA exonuclease activity (EC 3.1.13)
Where:
  nascent L strand:mitochondrial genome:nascent H strand = complex of nascent L strand DNA, Mitochondrial genome (Unknown) (DNA), nascent H strand DNA
  EXOG dimer = complex of 2 EXOG:Mg2+
  EXOG:Mg2+ = complex of EXOG, Mg2+
PMID: 35819194, 25377088, 21768646, 30949702, 18187503, 30102370
Followed by: step 14

13. MGME1 cleaves 5' DNA flap from nascent mitochondrial DNA
MGME1, a nuclease that cleaves single-stranded DNA, cleaves 5' flap structures (Kornblum et al. 2013, Yang et al. 2018, Mao et al. 2024)created by the strand-displacement synthesis activity of POLG:POLG2 and allows subsequent ligation of the DNA ends in vitro (Uhler et al. 2016). Loss of MGME1 leads to altered 5′ ends of DNA species in the non-coding region of mitochondrial DNA, revealing the involvement of MGME1 in the 5′-end processing of the H strand (Nicholls et al. 2014). Mice in which Mgme1 is knocked out accumulate 11kb linear mitochondrial DNA that appears to reflect a defect in DNA synthesis termination and ligation (Matic et al. 2018, Milenkovic et al. 2022).
Inputs: RNA dinucleotide:nascent L strand:mitochondrial genome:RNA dinucleotide:nascent H strand DNA
Outputs: nascent L strand:mitochondrial genome:nascent H strand
Compartment: mitochondrial matrix
Catalysed by: MGME1, 5'-flap endonuclease activity
PMID: 30247721, 35533204, 38471810, 29572490, 27220468, 24986917
Followed by: step 14

14. LIG3 (Ligase III) ligates nascent mitochondrial DNA strands
Ligase III (LIG3-1) ligates single-stranded breaks in double-stranded DNA (Cotner-Gohara et al. 2010, Kukshal et al. 2015, McNally and O'Brien 2017). After the RNA primers are removed from the 5' ends of the nascent H strand and L strand, the resulting single-stranded gaps are ligated by the mitochondrial isoform of ligase III (LIG3 isoform 1) (Lakshmipathy and Campbell 1999, 2001, Ruhanen et al. 2011, demonstrated in vitro in Karlowicz et al. 2022, inferred from mouse cells in Simsek et al. 2011). Only the catalytic core of LIG3-1 is required and a minimal viral ligase can substitute for LIG3-1 (inferred from mouse cells in Simsek et al. 2011). LIG3-1 interacts with the POLG subunit of DNA polymerase gamma (POLG:POLG2) via the zinc finger domain of LIG3-1 and this interaction increases the recruitment of POLG:POLG2 to single-stranded breaks (De and Campbell 2007). Knockdown of LIG3-1 in human cells results in replication intermediates with increased numbers of single-strand breaks (Ruhanen et al. 2011). In mice, Lig3 is required for mitochondrial DNA integrity (Gao et al. 2011).
Inputs: ATP + nascent L strand:mitochondrial genome:nascent H strand
Outputs: Mitochodrial genome concatamer + AMP + PPi
Compartment: mitochondrial matrix
Catalysed by: LIG3-1:Mg2+, DNA ligase (ATP) activity (EC 6.5.1.1)
Where:
  Mitochodrial genome concatamer = complex of 2 Mitochondrial genome (Unknown) (DNA)
  LIG3-1:Mg2+ = complex of LIG3 isoform 1, Mg2+
PMID: 21390132, 11160888, 35819194, 26130724, 20518483, 28751376, 21390131, 10207110, 21878356, 17054425
Followed by: step 15

15. TOP3A (Topoisomerase 3a) decatenates mitochondrial DNA
After replication of the H strand and L strand, the two daughter double-stranded molecules remain catenated at the H strand origin (OriH) by a single strand of DNA and are then separated by Topoisomerase 3A (TOP3A) (Nicholls et al. 2018, Erdinc et al. 2023, reviewed in Nicholls and Gustafsson 2018), a type I topoisomerase (Yang et al. 2010). TOP3A localizes to both the nucleus and mitochondria (Wang et al. 2002). Specific mutants of TOP3A exhibit decreased decatenation activity and are associated with mitochondrial dysfunction (Erdinc et al. 2023).
Inputs: Mitochodrial genome concatamer
Outputs: 2 Mitochondrial genome (Unknown) (DNA)
Compartment: mitochondrial matrix
Catalysed by: TOP3A:Mg2+, DNA topoisomerase type I (single strand cut, ATP-independent) activity (EC 5.6.2.1)
Where:
  TOP3A:Mg2+ = complex of TOP3A, Mg2+
PMID: 37013609, 29290614, 12209014, 30224181, 20445207

Genes (11): EXOG, LIG3, MGME1, POLG, POLG2, POLRMT, RNASEH1, SSBP1, TOP3A, TWNK, Unknown